Kinetic measurements of one enzymatic reaction
Coprinopsis cinerea: Acting on phosphates (EC 4.2.3), COP4 (A8NU13). Source: Sesquiterpene synthases Cop4 and Cop6 from Coprinus cinereus: catalytic promiscuity and cyclization of farnesyl pyrophosphate geometric isomers (PMID 20419721).
  forward direction; cofactor Mg2+; recombinant; pH 8, 30 °C; kcat/Km(Geranyl diphosphate) 7 M^-1 s^-1, concentration(Mg2+) 0.01 M, concentration(Geranyl diphosphate) 1e-06 to 0.0001 M, concentration(unknown compound) 0.2 mg/ml, Km(Geranyl diphosphate) 2.4e-05 ± 8e-06 M, kcat 0.00016 ± 3e-05 s^-1

Reaction: Geranyl diphosphate <-> Diphosphate + beta-Ocimene (SABIO-RK)